Curated chemical-gene interactions, Comparative Toxicogenomics Database (part 6 of 16)
Organism: Mus musculus

- HIF1A protein promotes the reaction [the compound deficiency results in increased expression of IL13RA1 mRNA] (PMID 20880076)
- HIF1A protein promotes the reaction [the compound deficiency results in increased expression of MIF mRNA] (PMID 20880076)
- HIF1A protein promotes the reaction [the compound deficiency results in increased expression of P4HA2 mRNA] (PMID 20880076)
- HIF1A protein promotes the reaction [the compound deficiency results in increased expression of PGF mRNA] (PMID 20880076)
- HIF1A protein promotes the reaction [the compound deficiency results in increased expression of SLC37A4 mRNA] (PMID 19074414)
- HIF1A protein promotes the reaction [the compound deficiency results in increased expression of VEGFA mRNA] (PMID 19074414, 20880076)
- manganese(III)-tetrakis(4-benzoic acid)porphyrin inhibits the reaction [the compound deficiency results in decreased expression of HIF1A mRNA] (PMID 21382473)
- MIR186 mRNA inhibits the reaction [[Glucose deficiency co-treated with the compound deficiency] results in increased expression of HIF1A protein] (PMID 33759271)
- [NFE2L2 protein affects the susceptibility to the compound] which affects the expression of HIF1A mRNA (PMID 30529165)
- the compound deficiency affects the localization of and results in increased activity of HIF1A protein (PMID 20880076)
- [the compound deficiency co-treated with Glucose deficiency] results in increased expression of HIF1A mRNA (PMID 23108914)
- [the compound deficiency co-treated with Glucose deficiency] results in increased expression of HIF1A protein (PMID 19228841, 23108914)
- the compound deficiency promotes the reaction [HIF1A protein binds to MTF1 promoter] (PMID 22087877)
- the compound deficiency promotes the reaction [[HIF1A protein binds to SLC37A4 promoter] which results in increased expression of SLC37A4 mRNA] (PMID 19074414)
- the compound deficiency results in increased activity of and affects the localization of HIF1A protein (PMID 20412331)
- the compound deficiency results in increased expression of and results in increased activity of HIF1A protein (PMID 10961998)
- Rosiglitazone inhibits the reaction [the compound deficiency results in increased expression of HIF1A mRNA] (PMID 21926265)
- Rotenone inhibits the reaction [the compound deficiency results in increased expression of and results in increased activity of HIF1A protein] (PMID 10961998)
- Y 27632 inhibits the reaction [the compound deficiency results in increased expression of HIF1A protein] (PMID 30831131)
- [NFE2L2 protein affects the susceptibility to the compound] which affects the expression of HIGD1B mRNA (PMID 30529165)
- [NFE2L2 protein affects the susceptibility to the compound] which affects the expression of HILPDA mRNA (PMID 30529165)
- HIPK2 protein promotes the reaction [[the compound deficiency co-treated with the compound] results in increased activity of NFE2L2 protein] (PMID 31837296)
- HIPK2 protein promotes the reaction [[the compound deficiency co-treated with the compound] results in increased expression of HMOX1 mRNA] (PMID 31837296)
- HIPK2 protein promotes the reaction [[the compound deficiency co-treated with the compound] results in increased expression of NQO1 mRNA] (PMID 31837296)
- [the compound deficiency co-treated with the compound] results in increased expression of HIPK2 mRNA (PMID 31837296)
- [the compound deficiency co-treated with the compound] results in increased expression of HIPK2 protein (PMID 31837296)
- the compound inhibits the reaction [the compound deficiency results in increased expression of HIPK2 mRNA] (PMID 22629407)
- [NFE2L2 protein affects the susceptibility to the compound] which affects the expression of HKDC1 mRNA (PMID 30529165)
- [NFE2L2 protein affects the susceptibility to the compound] which affects the expression of HLTF mRNA (PMID 30529165)
- [NFE2L2 protein affects the susceptibility to the compound] which affects the expression of HMCN1 mRNA (PMID 30529165)
- [NFE2L2 protein affects the susceptibility to the compound] which affects the expression of HMGA2 mRNA (PMID 30529165)
- [NFE2L2 protein affects the susceptibility to the compound] which affects the expression of HMGA2-PS1 mRNA (PMID 30529165)
- [NFE2L2 protein affects the susceptibility to the compound] which affects the expression of HMGCR mRNA (PMID 30529165)
- HMOX1 protein promotes the reaction [the compound deficiency results in increased expression of VEGFA mRNA] (PMID 21048024)
- HMOX1 protein promotes the reaction [the compound deficiency results in increased expression of VEGFA protein] (PMID 21048024)
- MIR144 mRNA inhibits the reaction [[the compound deficiency co-treated with Glucose deficiency] results in increased expression of HMOX1 mRNA] (PMID 29457851)
- [the compound deficiency co-treated with Glucose deficiency] results in increased expression of HMOX1 mRNA (PMID 29457851)
- [the compound deficiency co-treated with the compound] results in increased expression of HMOX1 mRNA (PMID 25922074, 31837296)
- PHLPP2 protein inhibits the reaction [the compound deficiency results in increased expression of HMOX1 mRNA] (PMID 31610156)
- wedelolactone inhibits the reaction [the compound results in decreased expression of HMOX1 protein] (PMID 39110510)
- [Butylated Hydroxytoluene co-treated with the compound] results in increased expression of HNF1A mRNA (PMID 16272459)
- [NFE2L2 protein affects the susceptibility to the compound] which affects the expression of HNMT mRNA (PMID 30529165)
- LINC01588 mRNA inhibits the reaction [[the compound deficiency co-treated with Blood Glucose deficiency] results in decreased expression of HNRNPL protein] (PMID 35258167)
- [the compound deficiency co-treated with Blood Glucose deficiency] results in decreased expression of HNRNPL protein (PMID 35258167)
- [sulforaphane affects the susceptibility to the compound] which affects the expression of HNRNPL mRNA (PMID 30529165)
- [sulforaphane affects the susceptibility to the compound] which affects the expression of HNRNPLL mRNA (PMID 30529165)
- [NFE2L2 protein affects the susceptibility to the compound] which affects the expression of HOGA1 mRNA (PMID 30529165)
- [NFE2L2 protein affects the susceptibility to the compound] which affects the expression of HPGD mRNA (PMID 30529165)
- phosphomannopentaose sulfate affects the reaction [the compound affects the expression of HPSE mRNA] (PMID 22956610)
- phosphomannopentaose sulfate affects the reaction [the compound affects the expression of HPSE protein] (PMID 22956610)
- [NFE2L2 protein affects the susceptibility to the compound] which affects the expression of HRC mRNA (PMID 30529165)
- [NFE2L2 protein affects the susceptibility to the compound] which affects the expression of HS2ST1 mRNA (PMID 30529165)
- [NFE2L2 protein affects the susceptibility to the compound] which affects the expression of HSD17B11 mRNA (PMID 30529165)
- [NFE2L2 protein affects the susceptibility to the compound] which affects the expression of HSPA12B mRNA (PMID 30529165)
- [the compound deficiency co-treated with Blood Glucose deficiency] results in increased expression of HSPA1B mRNA (PMID 19640911)
- [NFE2L2 protein affects the susceptibility to the compound] which affects the expression of HSPA9 mRNA (PMID 30529165)
- [NFE2L2 protein affects the susceptibility to the compound] which affects the expression of HSPB7 mRNA (PMID 30529165)
- [NFE2L2 protein affects the susceptibility to the compound] which affects the expression of HSPB8 mRNA (PMID 30529165)
- [NFE2L2 protein affects the susceptibility to the compound] which affects the expression of HTR2B mRNA (PMID 30529165)
- [NFE2L2 protein affects the susceptibility to the compound] which affects the expression of HVCN1 mRNA (PMID 30529165)
- [NFE2L2 protein affects the susceptibility to the compound] which affects the expression of HYCC1 mRNA (PMID 30529165)
- [NFE2L2 protein affects the susceptibility to the compound] which affects the expression of HYKK mRNA (PMID 30529165)
- [NFE2L2 protein affects the susceptibility to the compound] which affects the expression of IAH1 mRNA (PMID 30529165)
- N-(oxo-5,6-dihydrophenanthridin-2-yl)-N,N-dimethylacetamide hydrochloride inhibits the reaction [[the compound deficiency co-treated with Blood Glucose deficiency] results in increased expression of ICAM1 mRNA] (PMID 16865091)
- [the compound deficiency co-treated with Blood Glucose deficiency] results in increased expression of ICAM1 mRNA (PMID 16865091)
- TNFRSF1A protein affects the reaction [the compound results in increased expression of ICAM1 mRNA] (PMID 10781441)
- [NFE2L2 protein affects the susceptibility to the compound] which affects the expression of IDH1 mRNA (PMID 30529165)
- [NFE2L2 protein affects the susceptibility to the compound] which affects the expression of IER3 mRNA (PMID 30529165)
- [NFE2L2 protein affects the susceptibility to the compound] which affects the expression of IER5L mRNA (PMID 30529165)
- [NFE2L2 protein affects the susceptibility to the compound] which affects the expression of IFFO2 mRNA (PMID 30529165)
- [NFE2L2 protein affects the susceptibility to the compound] which affects the expression of IFI203 mRNA (PMID 30529165)
- [NFE2L2 protein affects the susceptibility to the compound] which affects the expression of IFI47 mRNA (PMID 30529165)
- [NFE2L2 protein affects the susceptibility to the compound] which affects the expression of IFRD1 mRNA (PMID 30529165)
- [NFE2L2 protein affects the susceptibility to the compound] which affects the expression of IFT20 mRNA (PMID 30529165)
- [NFE2L2 protein affects the susceptibility to the compound] which affects the expression of IFT70B mRNA (PMID 30529165)
- [NFE2L2 protein affects the susceptibility to the compound] which affects the expression of IGF2BP2 mRNA (PMID 30529165)
- [the compound deficiency co-treated with Blood Glucose deficiency] results in increased expression of IGFBP3 mRNA (PMID 19640911)
- [the compound deficiency co-treated with the compound] results in decreased expression of IGFBP4 mRNA (PMID 25922074)
- [sulforaphane affects the susceptibility to the compound] which affects the expression of IGFBP4 mRNA (PMID 30529165)
- SULT1E1 protein promotes the reaction [[the compound deficiency co-treated with the compound] results in decreased expression of IGFBP4 mRNA] (PMID 25922074)
- [NFE2L2 protein affects the susceptibility to the compound] which affects the expression of IGFBP6 mRNA (PMID 30529165)
- [NFE2L2 protein affects the susceptibility to the compound] which affects the expression of IGK-V28 mRNA (PMID 30529165)
- [NFE2L2 protein affects the susceptibility to the compound] which affects the expression of IGLC2 mRNA (PMID 30529165)
- [NFE2L2 protein affects the susceptibility to the compound] which affects the expression of IKZF2 mRNA (PMID 30529165)
- the compound inhibits the reaction [the compound deficiency results in increased expression of IKZF5 mRNA] (PMID 22629407)
- [Blood Glucose deficiency co-treated with the compound deficiency] results in increased expression of IL10 protein (PMID 29560022)
- HU 308 promotes the reaction [[Blood Glucose deficiency co-treated with the compound deficiency] results in increased expression of IL10 protein] (PMID 29560022)
- iodopravadoline inhibits the reaction [peoniflorin promotes the reaction [[Blood Glucose deficiency co-treated with the compound deficiency] results in increased expression of IL10 protein]] (PMID 29560022)
- peoniflorin promotes the reaction [[Blood Glucose deficiency co-treated with the compound deficiency] results in increased expression of IL10 protein] (PMID 29560022)
- [NFE2L2 protein affects the susceptibility to the compound] which affects the expression of IL11 mRNA (PMID 30529165)
- [NFE2L2 protein affects the susceptibility to the compound] which affects the expression of IL13RA1 mRNA (PMID 30529165)
- [NFE2L2 protein affects the susceptibility to the compound] which affects the expression of IL17RA mRNA (PMID 30529165)
- [NFE2L2 protein affects the susceptibility to the compound] which affects the expression of IL17RD mRNA (PMID 30529165)
- 2-(1,3-benzodioxol-5-yl)-N-(5-methyl-4-(1-(2-methylbenzoyl)-2,3-dihydroindol-5-yl)-1,3-thiazol-2-yl)acetamide inhibits the reaction [wedelolactone inhibits the reaction [the compound results in increased secretion of IL18 protein]] (PMID 39110510)
- the compound deficiency affects the reaction [NFE2L2 protein affects the expression of IL18 mRNA] (PMID 39038764)
- wedelolactone inhibits the reaction [the compound results in increased secretion of IL18 protein] (PMID 39110510)
- [NFE2L2 protein affects the susceptibility to the compound] which affects the expression of IL18R1 mRNA (PMID 30529165)
- 2-(1,3-benzodioxol-5-yl)-N-(5-methyl-4-(1-(2-methylbenzoyl)-2,3-dihydroindol-5-yl)-1,3-thiazol-2-yl)acetamide inhibits the reaction [wedelolactone inhibits the reaction [the compound results in increased secretion of IL1B protein]] (PMID 39110510)
- atractylenolide III inhibits the reaction [[the compound deficiency co-treated with Glucose deficiency] results in increased expression of IL1B protein] (PMID 39326406)
- [Blood Glucose deficiency co-treated with the compound deficiency] results in increased expression of IL1B protein (PMID 28477916, 29560022, 31283913)
- Edaravone inhibits the reaction [[the compound deficiency co-treated with Glucose deficiency] results in increased expression of IL1B protein] (PMID 39326406)
- genipin inhibits the reaction [[Blood Glucose deficiency co-treated with the compound deficiency] results in increased expression of IL1B protein] (PMID 28477916)
- HU 308 inhibits the reaction [[Blood Glucose deficiency co-treated with the compound deficiency] results in increased expression of IL1B protein] (PMID 29560022)
- iodopravadoline inhibits the reaction [peoniflorin inhibits the reaction [[Blood Glucose deficiency co-treated with the compound deficiency] results in increased expression of IL1B protein]] (PMID 29560022)
- N-(N-(3,5-difluorophenacetyl)alanyl)phenylglycine tert-butyl ester inhibits the reaction [the compound deficiency results in increased expression of IL1B protein] (PMID 24223152)
- N-(oxo-5,6-dihydrophenanthridin-2-yl)-N,N-dimethylacetamide hydrochloride promotes the reaction [[the compound deficiency co-treated with Blood Glucose deficiency] results in increased expression of IL1B protein] (PMID 16872633)
- [the compound deficiency co-treated with Blood Glucose deficiency] results in increased expression of IL1B protein (PMID 16872633)
- [the compound deficiency co-treated with Glucose deficiency] results in increased expression of IL1B protein (PMID 39326406)
- peoniflorin inhibits the reaction [[Blood Glucose deficiency co-treated with the compound deficiency] results in increased expression of IL1B protein] (PMID 29560022)
- sodium bisulfide inhibits the reaction [[Blood Glucose deficiency co-treated with the compound deficiency] results in increased expression of IL1B protein] (PMID 31283913)
- wedelolactone inhibits the reaction [the compound results in increased secretion of IL1B protein] (PMID 39110510)
- [NFE2L2 protein affects the susceptibility to the compound] which affects the expression of IL1R2 mRNA (PMID 30529165)
- [sulforaphane affects the susceptibility to the compound] which affects the expression of IL3RA mRNA (PMID 30529165)
- [NFE2L2 protein affects the susceptibility to the compound] which affects the expression of IL4RA mRNA (PMID 30529165)
- atractylenolide III inhibits the reaction [[the compound deficiency co-treated with Glucose deficiency] results in increased expression of IL6 protein] (PMID 39326406)
- [Blood Glucose deficiency co-treated with the compound deficiency] results in increased expression of IL6 protein (PMID 28477916, 29560022, 31283913)
- Edaravone inhibits the reaction [[the compound deficiency co-treated with Glucose deficiency] results in increased expression of IL6 protein] (PMID 39326406)
- genipin inhibits the reaction [[Blood Glucose deficiency co-treated with the compound deficiency] results in increased expression of IL6 protein] (PMID 28477916)
- HU 308 inhibits the reaction [[Blood Glucose deficiency co-treated with the compound deficiency] results in increased expression of IL6 protein] (PMID 29560022)
- IL6 protein inhibits the reaction [[[the compound deficiency co-treated with Glucose deficiency] co-treated with the compound] inhibits the reaction [IL6RA protein binds to IL6ST protein]] (PMID 21940958)
- IL6 protein inhibits the reaction [[[the compound deficiency co-treated with Glucose deficiency] co-treated with the compound] results in decreased expression of SOD2 protein] (PMID 21940958)
- IL6 protein inhibits the reaction [[[the compound deficiency co-treated with Glucose deficiency] co-treated with the compound] results in decreased phosphorylation of STAT3 protein] (PMID 21940958)
- iodopravadoline inhibits the reaction [peoniflorin inhibits the reaction [[Blood Glucose deficiency co-treated with the compound deficiency] results in increased expression of IL6 protein]] (PMID 29560022)
- LINC01588 mRNA inhibits the reaction [[the compound deficiency co-treated with Blood Glucose deficiency] results in increased secretion of IL6 protein] (PMID 35258167)
- [NFE2L2 protein affects the susceptibility to the compound] which affects the expression of IL6 mRNA (PMID 30529165)
- N-(oxo-5,6-dihydrophenanthridin-2-yl)-N,N-dimethylacetamide hydrochloride inhibits the reaction [[the compound deficiency co-treated with Blood Glucose deficiency] results in increased expression of IL6 mRNA] (PMID 16865091)
- N-(oxo-5,6-dihydrophenanthridin-2-yl)-N,N-dimethylacetamide hydrochloride promotes the reaction [[the compound deficiency co-treated with Blood Glucose deficiency] results in increased expression of IL6 protein] (PMID 16872633)
- [the compound deficiency co-treated with Blood Glucose deficiency] results in increased expression of IL6 mRNA (PMID 16865091)
- [the compound deficiency co-treated with Blood Glucose deficiency] results in increased expression of IL6 protein (PMID 16872633)
- [the compound deficiency co-treated with Blood Glucose deficiency] results in increased secretion of IL6 protein (PMID 35258167)
- [the compound deficiency co-treated with Glucose deficiency] results in increased expression of IL6 protein (PMID 39326406)
- peoniflorin inhibits the reaction [[Blood Glucose deficiency co-treated with the compound deficiency] results in increased expression of IL6 protein] (PMID 29560022)
- sodium bisulfide inhibits the reaction [[Blood Glucose deficiency co-treated with the compound deficiency] results in increased expression of IL6 protein] (PMID 31283913)
- [[the compound deficiency co-treated with Glucose deficiency] co-treated with the compound] inhibits the reaction [IL6RA protein binds to IL6ST protein] (PMID 21940958)
- [[[the compound deficiency co-treated with Glucose deficiency] co-treated with the compound] inhibits the reaction [IL6RA protein binds to IL6ST protein]] promotes the reaction [IL6ST protein binds to and results in increased phosphorylation of STAT3 protein] (PMID 21940958)
- [[the compound deficiency co-treated with Glucose deficiency] co-treated with the compound] results in increased oxidation of IL6RA protein (PMID 21940958)
- [[the compound deficiency co-treated with Glucose deficiency] co-treated with the compound] results in increased oxidation of IL6ST protein (PMID 21940958)
- [Butylated Hydroxytoluene co-treated with the compound] results in increased expression of ILK protein (PMID 16272459)
- [NFE2L2 protein affects the susceptibility to the compound] which affects the expression of INHBA mRNA (PMID 30529165)
- [NFE2L2 protein affects the susceptibility to the compound] which affects the expression of INHBB mRNA (PMID 30529165)
- [NFE2L2 protein affects the susceptibility to the compound] which affects the expression of INMT mRNA (PMID 30529165)
- [NFE2L2 protein affects the susceptibility to the compound] which affects the expression of INPP5B mRNA (PMID 30529165)
- [NFE2L2 protein affects the susceptibility to the compound] which affects the expression of INPP5K mRNA (PMID 30529165)
- [NFE2L2 protein affects the susceptibility to the compound] which affects the expression of IPO5 mRNA (PMID 30529165)
- [NFE2L2 protein affects the susceptibility to the compound] which affects the expression of IRAK2 mRNA (PMID 30529165)
- [NFE2L2 protein affects the susceptibility to the compound] which affects the expression of IRAK3 mRNA (PMID 30529165)
- [NFE2L2 protein affects the susceptibility to the compound] which affects the expression of IRGM2 mRNA (PMID 30529165)
- [NFE2L2 protein affects the susceptibility to the compound] which affects the expression of IRS1 mRNA (PMID 30529165)
- [NFE2L2 protein affects the susceptibility to the compound] which affects the expression of IRS2 mRNA (PMID 30529165)
- [NFE2L2 protein affects the susceptibility to the compound] which affects the expression of IRX3 mRNA (PMID 30529165)
- [NFE2L2 protein affects the susceptibility to the compound] which affects the expression of IRX5 mRNA (PMID 30529165)
- [NFE2L2 protein affects the susceptibility to the compound] which affects the expression of ISG20 mRNA (PMID 30529165)
- [NFE2L2 protein affects the susceptibility to the compound] which affects the expression of ISLR mRNA (PMID 30529165)
- [sulforaphane affects the susceptibility to the compound] which affects the expression of ISOC2B mRNA (PMID 30529165)
- [NFE2L2 protein affects the susceptibility to the compound] which affects the expression of ITGA1 mRNA (PMID 30529165)
- [NFE2L2 protein affects the susceptibility to the compound] which affects the expression of ITGA8 mRNA (PMID 30529165)
- [NFE2L2 protein affects the susceptibility to the compound] which affects the expression of ITGAM mRNA (PMID 30529165)
- [NFE2L2 protein affects the susceptibility to the compound] which affects the expression of ITGB1BP2 mRNA (PMID 30529165)
- [NFE2L2 protein affects the susceptibility to the compound] which affects the expression of ITIH5 mRNA (PMID 30529165)
- [NFE2L2 protein affects the susceptibility to the compound] which affects the expression of ITM2A mRNA (PMID 30529165)
- [NFE2L2 protein affects the susceptibility to the compound] which affects the expression of ITPKC mRNA (PMID 30529165)
- [NFE2L2 protein affects the susceptibility to the compound] which affects the expression of IVD mRNA (PMID 30529165)
- [NFE2L2 protein affects the susceptibility to the compound] which affects the expression of IYD mRNA (PMID 30529165)
- [NFE2L2 protein affects the susceptibility to the compound] which affects the expression of JCHAIN mRNA (PMID 30529165)
- [NFE2L2 protein affects the susceptibility to the compound] which affects the expression of JMJD6 mRNA (PMID 30529165)
- [NFE2L2 protein affects the susceptibility to the compound] which affects the expression of JPT2 mRNA (PMID 30529165)
- [NFE2L2 protein affects the susceptibility to the compound] which affects the expression of JUNB mRNA (PMID 30529165)
- [NFE2L2 protein affects the susceptibility to the compound] which affects the expression of KANK3 mRNA (PMID 30529165)
- [NFE2L2 protein affects the susceptibility to the compound] which affects the expression of KANK4 mRNA (PMID 30529165)
- [NFE2L2 protein affects the susceptibility to the compound] which affects the expression of KAZALD1 mRNA (PMID 30529165)
- [NFE2L2 protein affects the susceptibility to the compound] which affects the expression of KCMF1 mRNA (PMID 30529165)
- [NFE2L2 protein affects the susceptibility to the compound] which affects the expression of KCNA2 mRNA (PMID 30529165)
- [NFE2L2 protein affects the susceptibility to the compound] which affects the expression of KCND2 mRNA (PMID 30529165)
- [NFE2L2 protein affects the susceptibility to the compound] which affects the expression of KCNE2 mRNA (PMID 30529165)
- [NFE2L2 protein affects the susceptibility to the compound] which affects the expression of KCNE4 mRNA (PMID 30529165)
- [NFE2L2 protein affects the susceptibility to the compound] which affects the expression of KCNH1 mRNA (PMID 30529165)
- [NFE2L2 protein affects the susceptibility to the compound] which affects the expression of KCNJ13 mRNA (PMID 30529165)
- [NFE2L2 protein affects the susceptibility to the compound] which affects the expression of KCNJ15 mRNA (PMID 30529165)
- [NFE2L2 protein affects the susceptibility to the compound] which affects the expression of KCNK13 mRNA (PMID 30529165)
- [NFE2L2 protein affects the susceptibility to the compound] which affects the expression of KCNK2 mRNA (PMID 30529165)
- [NFE2L2 protein affects the susceptibility to the compound] which affects the expression of KCNMB4 mRNA (PMID 30529165)
- [NFE2L2 protein affects the susceptibility to the compound] which affects the expression of KCNQ1OT1 mRNA (PMID 30529165)
- [NFE2L2 protein affects the susceptibility to the compound] which affects the expression of KCTD11 mRNA (PMID 30529165)
- [NFE2L2 protein affects the susceptibility to the compound] which affects the expression of KCTD12B mRNA (PMID 30529165)
- [NFE2L2 protein affects the susceptibility to the compound] which affects the expression of KCTD21 mRNA (PMID 30529165)
- the compound inhibits the reaction [the compound deficiency results in increased expression of KDM7A mRNA] (PMID 22629407)
- [NFE2L2 protein affects the susceptibility to the compound] which affects the expression of KDR mRNA (PMID 30529165)
- Omeprazole promotes the reaction [the compound results in decreased expression of KDR protein] (PMID 26272953)
- [the compound deficiency co-treated with Glucose deficiency] results in increased expression of KDR protein (PMID 19228841)
- [NFE2L2 protein affects the susceptibility to the compound] which affects the expression of KHDRBS3 mRNA (PMID 30529165)
- [NFE2L2 protein affects the susceptibility to the compound] which affects the expression of KIF26A mRNA (PMID 30529165)
- [NFE2L2 protein affects the susceptibility to the compound] which affects the expression of KIF26B mRNA (PMID 30529165)
- [NFE2L2 protein affects the susceptibility to the compound] which affects the expression of KIT mRNA (PMID 30529165)
- [NFE2L2 protein affects the susceptibility to the compound] which affects the expression of KLF10 mRNA (PMID 30529165)
- [NFE2L2 protein affects the susceptibility to the compound] which affects the expression of KLF12 mRNA (PMID 30529165)
- [NFE2L2 protein affects the susceptibility to the compound] which affects the expression of KLF15 mRNA (PMID 30529165)
- [NFE2L2 protein affects the susceptibility to the compound] which affects the expression of KLHDC8A mRNA (PMID 30529165)
- [NFE2L2 protein affects the susceptibility to the compound] which affects the expression of KLHL24 mRNA (PMID 30529165)
- [NFE2L2 protein affects the susceptibility to the compound] which affects the expression of KLHL41 mRNA (PMID 30529165)
- [NFE2L2 protein affects the susceptibility to the compound] which affects the expression of KLRA16 mRNA (PMID 30529165)
- [NFE2L2 protein affects the susceptibility to the compound] which affects the expression of KLRD1 mRNA (PMID 30529165)
- [NFE2L2 protein affects the susceptibility to the compound] which affects the expression of KLRE1 mRNA (PMID 30529165)
- the compound inhibits the reaction [the compound deficiency results in increased expression of KPNA1 mRNA] (PMID 22629407)
- [NFE2L2 protein affects the susceptibility to the compound] which affects the expression of KPNA3 mRNA (PMID 30529165)
- [sulforaphane affects the susceptibility to the compound] which affects the expression of KRI1 mRNA (PMID 30529165)
- [sulforaphane affects the susceptibility to the compound] which affects the expression of KRR1 mRNA (PMID 30529165)
- [NFE2L2 protein affects the susceptibility to the compound] which affects the expression of KRT18 mRNA (PMID 30529165)
- [NFE2L2 protein affects the susceptibility to the compound] which affects the expression of KRT19 mRNA (PMID 30529165)
- [NFE2L2 protein affects the susceptibility to the compound] which affects the expression of KRT23 mRNA (PMID 30529165)
- [NFE2L2 protein affects the susceptibility to the compound] which affects the expression of KRT7 mRNA (PMID 30529165)
- [NFE2L2 protein affects the susceptibility to the compound] which affects the expression of KRT8 mRNA (PMID 30529165)
- [NFE2L2 protein affects the susceptibility to the compound] which affects the expression of KRTAP17-1 mRNA (PMID 30529165)
- [NFE2L2 protein affects the susceptibility to the compound] which affects the expression of LAMA3 mRNA (PMID 30529165)
- the compound inhibits the reaction [the compound deficiency results in increased expression of LARP1B mRNA] (PMID 22629407)
- [NFE2L2 protein affects the susceptibility to the compound] which affects the expression of LBH mRNA (PMID 30529165)
- [NFE2L2 protein affects the susceptibility to the compound] which affects the expression of LCN2 mRNA (PMID 30529165)
- [N-(oxo-5,6-dihydrophenanthridin-2-yl)-N,N-dimethylacetamide hydrochloride co-treated with [the compound deficiency co-treated with Blood Glucose deficiency]] results in increased expression of LCN2 mRNA (PMID 19640911)
- [NFE2L2 protein affects the susceptibility to the compound] which affects the expression of LDB3 mRNA (PMID 30529165)
- [NFE2L2 protein affects the susceptibility to the compound] which affects the expression of LDHB mRNA (PMID 30529165)
- [Butylated Hydroxytoluene co-treated with the compound] results in increased expression of LEF1 mRNA (PMID 16272459)
- [NFE2L2 protein affects the susceptibility to the compound] which affects the expression of LEPR mRNA (PMID 30529165)

Compound: Oxygen (MeSH D010100)
